Compound: Cinncassiol C1
KEGG compound C17643

Properties:
* Formula: C20H28O7
* Exact mass: 380.1835
* Mol weight: 380.4321

Cross-references:
* PubChem: 96023987
* ChEBI: 81239
